# tryptophan aminotransferase (TAA1, UniProt Q9S7N2)

Organism: Arabidopsis thaliana
Cofactors: Pyridoxal 5'-phosphate
EC: 2.6.1.5

## Function
Tryptophan aminotransferase is an enzyme in the cytosol that catalyzes a reaction in the plastoquinol-9 biosynthesis pathway whereby L-tryptophan becomes 4-hydroxyphenylpyruvate. It requires pyridoxal 5'-phosphate as a cofactor.

## Reactions catalysed
L-Tyrosine + Oxoglutaric acid <=> L-Glutamic acid + 4-Hydroxyphenylpyruvic acid